Myh13 (MGI:MGI:1339967)
GO-CAM causal activity model. Organism: Mus musculus.

Annotated activities:
- Myh13 acts causally upstream of or within cellular response to starvation [direct assay: PMID 19319192]
Other statements:
- Myh13 (located in myofibril (part of extrinsic ocular muscle)) [direct assay: PMID 19531352]